HC-toxin biosynthesis: steps and enzymes across species

Class: Mycotoxin biosynthesis. Curated in 1 organisms.

Members:
- HC-toxin synthetase (EC 6.3.2.-), 1 protein
- Fatty acid synthase beta subunit TOXC (EC 2.3.1.86, 3.1.2.14, 2.3.1.39, 4.2.1.59, 1.3.1.9, 2.3.1.38), 1 protein: acetyl-CoA + n malonyl-CoA + 2n NADPH + 4n H(+) = a long-chain-acyl-CoA + n CoA + n CO2 + 2n NADP(+).; holo-[ACP] + acetyl-CoA = acetyl-[ACP] + CoA; holo-[ACP] + malonyl-CoA = malonyl-[ACP] + CoA; a (3R)-hydroxyacyl-[ACP] = a (2E)-enoyl-[ACP] + H2O; a 2,3-saturated acyl-[ACP] + NAD(+) = a (2E)-enoyl-[ACP] + NADH + H(+); (9Z)-octadecenoyl-[ACP] + H2O = (9Z)-octadecenoate + holo-[ACP] + H(+)
- Aminotransferase TOXF (EC 2.6.1.-), 1 protein
- Alanine racemase TOXG (EC 5.1.1.1), 1 protein: L-alanine = D-alanine
- Fatty acid synthase subunit alpha (EC 2.3.1.86, 1.1.1.100, 2.3.1.41), 1 protein: acetyl-CoA + n malonyl-CoA + 2n NADPH + 4n H(+) = a long-chain-acyl-CoA + n CoA + n CO2 + 2n NADP(+).; a fatty acyl-[ACP] + malonyl-[ACP] + H(+) = a 3-oxoacyl-[ACP] + holo-[ACP] + CO2; a (3R)-hydroxyacyl-[ACP] + NADP(+) = a 3-oxoacyl-[ACP] + NADPH + H(+)
